RHEA:63184: NADH + 2 O2 = 2 superoxide + NAD(+) + H(+)

Left side:
- NADH [NADH(2−)]: CHEBI:57945; formula C21H27N7O14P2, charge -2; SMILES NC(=O)C1=CN([C@@H]2O[C@H](COP(=O)([O-])OP(=O)([O-])OC[C@H]3O[C@@H](n4cnc5c(N)ncnc54)[C@H](O)[C@@H]3O)[C@@H](O)[C@H]2O)C=CC1
- 2 x O2 [dioxygen]: CHEBI:15379; formula O2, charge 0; SMILES O=O
Right side:
- 2 x superoxide: CHEBI:18421; formula O2, charge -1; SMILES [O][O-]
- NAD(+) [NAD(1−)]: CHEBI:57540; formula C21H26N7O14P2, charge -1; SMILES NC(=O)c1ccc[n+]([C@@H]2O[C@H](COP(=O)([O-])OP(=O)([O-])OC[C@H]3O[C@@H](n4cnc5c(N)ncnc54)[C@H](O)[C@@H]3O)[C@@H](O)[C@H]2O)c1
- H(+) [hydron]: CHEBI:15378; formula H, charge 1; SMILES [H+]
Reaction SMILES (left to right): NC(=O)C1=CN([C@@H]2O[C@H](COP(=O)([O-])OP(=O)([O-])OC[C@H]3O[C@@H](N4C=NC5=C4N=CN=C5N)[C@H](O)[C@@H]3O)[C@@H](O)[C@H]2O)C=CC1.O=O.O=O>>[O][O-].[O][O-].NC(=O)C1=CC=C[N+]([C@@H]2O[C@H](COP(=O)([O-])OP(=O)([O-])OC[C@H]3O[C@@H](N4C=NC5=C4N=CN=C5N)[C@H](O)[C@@H]3O)[C@@H](O)[C@H]2O)=C1.[H+]
Status: approved, chemically balanced.
Gene Ontology function: GO:0106291 superoxide-generating NADH oxidase activity

Literature: PMID:10485709, PMID:1995628, PMID:8187280
